L-proline biosynthesis in Streptococcus pneumoniae (strain CGSP14)

Class: Amino-acid biosynthesis

Sub-pathway: L-glutamate 5-semialdehyde from L-glutamate
Step 2 of 2: Gamma-glutamyl phosphate reductase, gene proA (SPCG_0907), UniProt B2IP88, EC 1.2.1.41
  L-glutamate 5-semialdehyde + phosphate + NADP(+) = L-glutamyl 5-phosphate + NADPH + H(+) [RHEA:19541]
  Location: Cytoplasm
  Function: Catalyzes the NADPH-dependent reduction of L-glutamate 5-phosphate into L-glutamate 5-semialdehyde and phosphate. The product spontaneously undergoes cyclization to form 1-pyrroline-5-carboxylate.
  Evidence for the pathway: by sequence model
